arylamine N-acetyltransferase
KEGG ortholog K00622
Symbol: nat
EC: 2.3.1.5

[Reactions catalysed]
- 1,7-Dimethylxanthine <=> 5-Acetylamino-6-formylamino-3-methyluracil (R07940)
- 2,4-Diamino-6-nitrotoluene + Acetyl-CoA <=> 4-Acetamido-2-amino-6-nitrotoluene + CoA (R08036)
- Acetyl-CoA + Isoniazid <=> CoA + N-Acetylisoniazid (R08248)
- Acetyl-CoA + Acetylhydrazine <=> CoA + N,N'-Diacetylhydrazine (R08250)
- Acetyl-CoA + Hydrazine <=> CoA + Acetylhydrazine (R11902)

[Pathways]
- Caffeine metabolism (map00232)
- Nitrotoluene degradation (map00633)
- Drug metabolism - other enzymes (map00983)
- Metabolic pathways (map01100)
- Biosynthesis of secondary metabolites (map01110)
- Microbial metabolism in diverse environments (map01120)
- Chemical carcinogenesis - DNA adducts (map05204)

[Functional classification]
- Enzymes > 2. Transferases > 2.3  Acyltransferases > 2.3.1  Transferring groups other than aminoacyl groups > 2.3.1.5  arylamine N-acetyltransferase

[Genes in model organisms]
- Homo sapiens (human): NAT2, NAT1
- Mus musculus (house mouse): Nat1, Nat2, Nat3
- Rattus norvegicus (rat): Nat1, Nat2, Nat3
- Danio rerio (zebrafish): zgc:101040, zgc:103601, si:dkey-78a14.4, si:dkey-78a14.5
- Mycobacterium tuberculosis H37Rv: nat

[Cross-references]
- COG: COG2162
- GO: 0004060

[References]
- Lack NA et al. Temperature stability of proteins essential for the intracellular survival of Mycobacterium tuberculosis. Biochem J 418:369-78 (2009) doi:10.1042/BJ20082011
- Blum M et al. Human arylamine N-acetyltransferase genes: isolation, chromosomal localization, and functional expression. DNA Cell Biol 9:193-203 (1990) PMID:2340091
